Organism: Bacillus cytotoxicus (strain DSM 22905 / CIP 110041 / 391-98 / NVH 391-98)

Member: N-acetylmuramic acid 6-phosphate etherase, gene murQ (Bcer98_0670), UniProt A7GLK9, EC 4.2.1.126
  N-acetyl-D-muramate 6-phosphate + H2O = N-acetyl-D-glucosamine 6-phosphate + (R)-lactate [RHEA:26410]
  Function: Specifically catalyzes the cleavage of the D-lactyl ether substituent of MurNAc 6-phosphate, producing GlcNAc 6-phosphate and D-lactate.
  Evidence for the pathway: by sequence model

Pathway: N-acetylmuramate degradation (amino-sugar metabolism) in Bacillus cytotoxicus (strain DSM 22905 / CIP 110041 / 391-98 / NVH 391-98).
